Proposed Model for the Crosstalk between Biotic and Abiotic Stress Responses.SAR is induced through the SA-mediated signaling pathway, which is activated by the HR to avirulent biotrophic pathogens
Antagonistic Interaction between Systemic Acquired Resistance and the Abscisic Acid–Mediated Abiotic Stress Response in Arabidopsis. Michiko Yasuda, et al. Plant Cell. 2008 Jun;20(6):1678-1692. PMC2483369, F6

Proposed Model for the Crosstalk between Biotic and Abiotic Stress Responses.SAR is induced through the SA-mediated signaling pathway, which is activated by the HR to avirulent biotrophic pathogens. The ABA-mediated signaling pathway is activated by environmental stressors, such as salinity, drought, and, to some extent, by cold. Crosstalk between these signaling pathways, shown as broken lines, was shown to antagonistically regulate each other. Arrows indicate positive regulation, and blunt ends denote negative regulation. White arrows indicate the activation site of SAR signaling pathway by the chemicals BIT and BTH. Some genes functioning in the signaling pathways are also shown.
